# Tenoxicam Action Pathway (SMP0000706, PW000683)

Organism: Homo sapiens
Category: Metabolite Pathway / Drug Action

## Summary
Tenoxicam (also named mobiflex and tilcotil) is a nonsteroidal anti-inflammatory drug (NSAID). It can be used to reduce inflammation, swelling, stiffness, and pain that are associated with various diseases such as tendinitis, bursitis and etc. Tenoxicam can block prostaglandin synthesis by the action of inhibition of prostaglandin G/H synthase 1 and 2. Prostaglandin G/H synthase 1 and 2 catalyze the arachidonic acid to prostaglandin G2, and also catalyze prostaglandin G2 to prostaglandin H2 in the metabolism pathway. Decreased prostaglandin synthesis in many animal model's cell is caused by presence of tenoxicam.

## Reactions
1. PC(14:0/20:4(5Z,8Z,11Z,14Z)) + Water <=> LysoPC(14:0/0:0) + Arachidonic acid; enzyme: Cytosolic phospholipase A2 beta (PLA2G4B); EC 3.1.1.4; in Cytoplasm
2. Arachidonic acid + Oxygen + NADPH => Water + NADP + 20-Hydroxyeicosatetraenoic acid; enzyme: Leukotriene-B(4) omega-hydroxylase 2 (CYP4F3); in Endoplasmic Reticulum
3. Oxygen + Arachidonic acid => 12(S)-HPETE; enzyme: Arachidonate 12-lipoxygenase, 12S-type (ALOX12); in Cytoplasm
4. 12(S)-HPETE => 12(S)-HETE; spontaneous; in Endoplasmic Reticulum
5. 12(S)-HPETE => 12-KETE; spontaneous; in Endoplasmic Reticulum
6. Oxygen + Arachidonic acid => 15(S)-HPETE; enzyme: Arachidonate 15-lipoxygenase (ALOX15); in Cytoplasm
7. 15(S)-HPETE => 5,6-Epoxytetraene; spontaneous; in Endoplasmic Reticulum
8. 5,6-Epoxytetraene => Leukotriene A4; spontaneous; in Endoplasmic Reticulum
9. Water + Leukotriene A4 => Leukotriene B4; enzyme: Leukotriene A-4 hydrolase (LTA4H); EC 3.3.2.6; in Cytoplasm
10. Oxygen + NADPH + Leukotriene B4 => Water + 20-Hydroxy-leukotriene B4 + NADP; enzyme: Leukotriene-B(4) omega-hydroxylase 1 (CYP4F2); in Endoplasmic Reticulum Membrane
11. 20-Hydroxy-leukotriene B4 => 20-Carboxy-leukotriene B4; spontaneous; in Endoplasmic Reticulum
12. Leukotriene B4 => 12-Keto-leukotriene B4; spontaneous; in Endoplasmic Reticulum Membrane
13. Leukotriene A4 + Glutathione => Leukotriene C4; enzyme: Leukotriene C4 synthase (LTC4S); EC 4.4.1.20; in Endoplasmic Reticulum Membrane
14. Water + Leukotriene C4 => Leukotriene D4 + L-Glutamic acid; enzyme: Gamma-glutamyltranspeptidase 1 (GGT1); in Cytoplasm
15. 15(S)-HPETE + 2 Glutathione => Water + Oxidized glutathione + 15(S)-HETE; enzyme: Glutathione peroxidase 1 (GPX1); EC 1.11.1.9; in Cytoplasm
16. 15(S)-HPETE + Oxygen => Water + 15H-11,12-EETA; enzyme: Cytochrome P450 2C8 (CYP2C8); EC 1.14.14.1; in Endoplasmic Reticulum Membrane
17. Oxygen + 15H-11,12-EETA => Water + 11,12,15-THETA; enzyme: Cytochrome P450 2C8 (CYP2C8); EC 1.14.14.1; in Endoplasmic Reticulum Membrane
18. 15(S)-HPETE + Oxygen => Water + 11H-14,15-EETA; enzyme: Cytochrome P450 2C8 (CYP2C8); EC 1.14.14.1; in Endoplasmic Reticulum Membrane
19. Oxygen + 11H-14,15-EETA => Water + 11,14,15-THETA; enzyme: Cytochrome P450 2C8 (CYP2C8); EC 1.14.14.1; in Endoplasmic Reticulum Membrane
20. Oxygen + Arachidonic acid => 8(S)-HPETE; enzyme: Arachidonate 15-lipoxygenase B (ALOX15B); in Cytoplasm
21. 8(S)-HPETE => 8-HETE; spontaneous; in Endoplasmic Reticulum
22. Arachidonic acid + Oxygen => Water + 20-Hydroxyeicosatetraenoic acid; enzyme: Cytochrome P450 4F8 (CYP4F8) in Endoplasmic Reticulum, Cytochrome P450 2U1 (CYP2U1), Cytochrome P450 4A11 (CYP4A11); EC 1.14.15.3; in Endoplasmic Reticulum Membrane
23. Arachidonic acid => 8-Isoprostane; spontaneous; in Endoplasmic Reticulum
24. 8-Isoprostane => 2,3-Dinor-8iso prostaglandin F1α; spontaneous; in Endoplasmic Reticulum
25. 8-Isoprostane => 2,3-Dinor-8iso prostaglandin F2α; spontaneous; in Endoplasmic Reticulum
26. Oxygen + Arachidonic acid => Water + 5,6-Epoxy-8,11,14-eicosatrienoic acid; enzyme: Cytochrome P450 2B6 (CYP2B6); EC 1.14.13.-; in Endoplasmic Reticulum Membrane
27. Water + 5,6-Epoxy-8,11,14-eicosatrienoic acid => 5,6-DHET; enzyme: Epoxide hydratase 2 (EPHX2); in Cytoplasm
28. Oxygen + Arachidonic acid => Water + 8,9-Epoxyeicosatrienoic acid; enzyme: Cytochrome P450 2B6 (CYP2B6); EC 1.14.13.-; in Endoplasmic Reticulum Membrane
29. Water + 8,9-Epoxyeicosatrienoic acid => 8,9-DiHETrE; enzyme: Epoxide hydratase 2 (EPHX2); in Cytoplasm
30. Oxygen + Arachidonic acid => Water + 5-HPETE; enzyme: Arachidonate 5-lipoxygenase (ALOX5); EC 1.13.11.34; in Cytoplasm
31. 5-HPETE + 2 Glutathione => 5-HETE + Water + Oxidized glutathione; enzyme: Glutathione peroxidase 1 (GPX1); EC 1.11.1.9; in Cytoplasm
32. 5-HETE => 5-KETE; spontaneous; in Endoplasmic Reticulum
33. Oxygen + 5-HPETE => Water + Leukotriene A4; enzyme: Arachidonate 5-lipoxygenase (ALOX5); EC 1.13.11.34; in Cytoplasm
34. Oxygen + Arachidonic acid => 19(S)-HETE + Water; enzyme: Cytochrome P450 2U1 (CYP2U1), Cytochrome P450 2J2 (CYP2J2), Cytochrome P450 2E1 (CYP2E1); in Endoplasmic Reticulum Membrane
35. Oxygen + Arachidonic acid => 12(R)-HPETE; enzyme: Arachidonate 12-lipoxygenase, 12R-type (ALOX12B); EC 1.13.11.-; in Endoplasmic Reticulum Membrane
36. 12(R)-HPETE => 12(R)-HETE; spontaneous; in Endoplasmic Reticulum
37. Oxygen + Arachidonic acid => Water + 11,12-Epoxyeicosatrienoic acid; enzyme: Cytochrome P450 2B6 (CYP2B6); EC 1.14.13.-; in Endoplasmic Reticulum Membrane
38. 11,12-Epoxyeicosatrienoic acid + Water => 11,12-DiHETrE; enzyme: Epoxide hydratase 2 (EPHX2); in Cytoplasm
39. Oxygen + Arachidonic acid => Water + 16(R)-HETE; enzyme: Cytochrome P450 2C8 (CYP2C8); EC 1.14.14.1; in Endoplasmic Reticulum Membrane
40. Oxygen + Arachidonic acid => Water + 14,15-Epoxy-5,8,11-eicosatrienoic acid; enzyme: Cytochrome P450 2B6 (CYP2B6); EC 1.14.13.-; in Endoplasmic Reticulum Membrane
41. 14,15-Epoxy-5,8,11-eicosatrienoic acid + Water => 14,15-DiHETrE; enzyme: Epoxide hydratase 2 (EPHX2); in Cytoplasm
42. 2 Oxygen + Arachidonic acid => Prostaglandin G2; enzyme: Prostaglandin G/H synthase 2 (PTGS2), Prostaglandin G/H synthase 1 (PTGS1); EC 1.14.99.1; in Endoplasmic Reticulum Membrane
43. Prostaglandin G2 => Water + Prostaglandin H2; enzyme: Prostaglandin G/H synthase 2 (PTGS2), Prostaglandin G/H synthase 1 (PTGS1); EC 1.14.99.1; in Endoplasmic Reticulum Membrane
44. Prostaglandin H2 => Thromboxane A2; enzyme: Thromboxane-A synthase (TBXAS1); EC 5.3.99.5; in Endoplasmic Reticulum Membrane
45. Thromboxane A2 => Thromboxane B2; spontaneous; in Endoplasmic Reticulum
46. Thromboxane B2 => 11-Dehydro-thromboxane B2; spontaneous; in Endoplasmic Reticulum
47. Prostaglandin H2 => Prostaglandin I2; enzyme: Prostacyclin synthase (PTGIS); EC 5.3.99.4; in Endoplasmic Reticulum Membrane
48. Prostaglandin I2 => 6-Keto-prostaglandin F1a; spontaneous; in Endoplasmic Reticulum
49. 6-Keto-prostaglandin F1a => 6-Ketoprostaglandin E1; spontaneous; in Endoplasmic Reticulum
50. Prostaglandin H2 => Prostaglandin E2; enzyme: Prostaglandin E synthase (PTGES); EC 5.3.99.3; in Endoplasmic Reticulum Membrane
51. Prostaglandin E2 + NADPH => Prostaglandin F2a + NADP; enzyme: Carbonyl reductase [NADPH] 1 (CBR1); in Cytoplasm
52. Prostaglandin E2 => Prostaglandin A2; spontaneous; in Endoplasmic Reticulum
53. Prostaglandin A2 => Prostaglandin-c2; spontaneous; in Endoplasmic Reticulum
54. Prostaglandin-c2 => Prostaglandin B2; spontaneous; in Endoplasmic Reticulum
55. Prostaglandin H2 => Prostaglandin D2; enzyme: Prostaglandin-H2 D-isomerase (PTGDS); EC 5.3.99.2; in Cytoplasm
56. Prostaglandin D2 => Prostaglandin J2; spontaneous; in Endoplasmic Reticulum
57. Prostaglandin J2 => δ-12-Prostaglandin J2; spontaneous; in Endoplasmic Reticulum
58. δ-12-Prostaglandin J2 => 15-Deoxy-d-12,14-PGJ2; spontaneous; in Endoplasmic Reticulum
59. Prostaglandin D2 + NADPH => 11-Epi-PGF2a + NADP; enzyme: Aldo-keto reductase family 1 member C3 (AKR1C3); in Cytoplasm
60. Prostaglandin H2 => Prostaglandin F2a; enzyme: Prostamide/prostaglandin F synthase (PRXL2B); EC 1.11.1.20; in Cytoplasm

## Regulation
Inhibition (-): Tenoxicam inhibition of Prostaglandin G/H synthase 2; Prostaglandin G/H synthase 2 (PTGS2) [Endoplasmic Reticulum]; Tenoxicam [Cytosol]
Inhibition (-): Tenoxicam inhibition of Prostaglandin G/H synthase 1; Prostaglandin G/H synthase 1 (PTGS1) [Endoplasmic Reticulum]; Tenoxicam [Cytosol]

## Linked pathways
Tenoxicam inhibition of Prostaglandin G/H synthase 2; Tenoxicam inhibition of Prostaglandin G/H synthase 1

## Proteins
Cytochrome P450 4A11 (CYP4A11, Q02928); Aldo-keto reductase family 1 member C3 (AKR1C3, P42330); Leukotriene C4 synthase (LTC4S, Q16873); Glutathione peroxidase 1 (GPX1, P07203); Cytochrome P450 2U1 (CYP2U1, Q7Z449); Cytochrome P450 2E1 (CYP2E1, P05181); Cytochrome P450 2B6 (CYP2B6, P20813); Cytochrome P450 4F8 (CYP4F8, P98187); Cytochrome P450 2J2 (CYP2J2, P51589); Cytochrome P450 2C8 (CYP2C8, P10632); Prostaglandin-H2 D-isomerase (PTGDS, P41222); Thromboxane-A synthase (TBXAS1, P24557); Prostaglandin E synthase (PTGES, O14684); Carbonyl reductase [NADPH] 1 (CBR1, P16152); Cytosolic phospholipase A2 beta (PLA2G4B, P0C869); Prostacyclin synthase (PTGIS, Q16647); Bifunctional epoxide hydrolase 2 (EPHX2, P34913); Gamma-glutamyltranspeptidase 1 (GGT1, P19440); Leukotriene-B(4) omega-hydroxylase 2 (CYP4F3, Q08477); Leukotriene-B(4) omega-hydroxylase 1 (CYP4F2, P78329); Leukotriene A-4 hydrolase (LTA4H, P09960); Prostamide/prostaglandin F synthase (PRXL2B, Q8TBF2); Arachidonate 15-lipoxygenase (ALOX15, P16050); Arachidonate 12-lipoxygenase, 12S-type (ALOX12, P18054); Arachidonate 15-lipoxygenase B (ALOX15B, O15296); Prostaglandin G/H synthase 1 (PTGS1, P23219); Prostaglandin G/H synthase 2 (PTGS2, P35354); Arachidonate 5-lipoxygenase (ALOX5, P09917); Arachidonate 12-lipoxygenase, 12R-type (ALOX12B, O75342)

## Metabolites
11,12,15-THETA; 11,12-DiHETrE; 11,12-Epoxyeicosatrienoic acid; 11,14,15-THETA; 11-Dehydro-thromboxane B2; 11-Epi-PGF2a; 11H-14,15-EETA; 12(R)-HETE; 12(R)-HPETE; 12(S)-HETE; 12(S)-HPETE; 12-KETE; 12-Keto-leukotriene B4; 14,15-DiHETrE; 14,15-Epoxy-5,8,11-eicosatrienoic acid; 15(S)-HETE; 15(S)-HPETE; 15-Deoxy-d-12,14-PGJ2; 15H-11,12-EETA; 16(R)-HETE; 19(S)-HETE; 2,3-Dinor-8iso prostaglandin F1α; 2,3-Dinor-8iso prostaglandin F2α; 20-Carboxy-leukotriene B4; 20-Hydroxy-leukotriene B4; 20-Hydroxyeicosatetraenoic acid; 5,6-DHET; 5,6-Epoxy-8,11,14-eicosatrienoic acid; 5,6-Epoxytetraene; 5-HETE; 5-HPETE; 5-KETE; 6-Keto-prostaglandin F1a; 6-Ketoprostaglandin E1; 8(S)-HPETE; 8,9-DiHETrE; 8,9-Epoxyeicosatrienoic acid; 8-HETE; 8-Isoprostane; Arachidonic acid; Glutathione; L-Glutamic acid; Leukotriene A4; Leukotriene B4; Leukotriene C4; Leukotriene D4; LysoPC(14:0/0:0); NADP; NADPH; Oxidized glutathione; Oxygen; PC(14:0/20:4(5Z,8Z,11Z,14Z)); Prostaglandin A2; Prostaglandin B2; Prostaglandin D2; Prostaglandin E2; Prostaglandin F2a; Prostaglandin G2; Prostaglandin H2; Prostaglandin I2; Prostaglandin J2; Prostaglandin-c2; Tenoxicam; Thromboxane A2; Thromboxane B2; Water; δ-12-Prostaglandin J2

## References
PMID 10195553, PMID 8181472, PMID 8473346, PMID 1380156, PMID 2512924, PMID 1907252, PMID 1734857, PMID 10492403, PMID 10860554, PMID 10833273, PMID 3654641, PMID 2821541, PMID 7628486, PMID 8052639, PMID 7937884, PMID 8626689, PMID 2904146, PMID 2907498, PMID 2563599, PMID 10220143, PMID 12496980, PMID 3658677, PMID 8185632, PMID 11281454